Coagulation
Key event 1845, AOP-Wiki

Level of organisation: Organ
Organ: blood plasma
Component: process abnormal blood coagulation (MP:0002551), object blood (UBERON:0000178), action occurrence
Upstream events: Diminished protective oxidative stress response
Downstream events: Diminished protective oxidative stress response; Thrombosis and Disseminated Intravascular Coagulation
Taxa (evidence): Homo sapiens (moderate)
Life stages: All life stages (moderate)
Sex: Unspecific (moderate)

Part of:
- Binding to ACE2 leading to thrombosis and disseminated intravascular coagulation (AOP 379, as key event)

How it works:
Coagulation is a process that responds to injury by the rapid formation of a clot. Activation of coagulation factor proteins are involved in coagulation. In the extrinsic pathway, platelets, upon the contact with collagen in the injured blood vessel wall, release thromboxane A2 (TXA2) and adenosine 2 phosphates (ADP), leading to the clot formation. Extravascular tissue factor (TF) binds to plasma factor VIIa (FVIIa) and promotes the activation of FXa. Activated FXa assembles with cofactors FVa and FVIIIa on the surface of aggregated platelets, which lead to generation of thrombin (FIIa). Thrombin catalyzes the production of fibrin (FG) which creates a clot.
The binding of prekallikrein and high-molecular weight kininogen activate FXIIa in the intrinsic pathway.
Many regulators are involved in coagulation system. Plasmin is one of the modulators required for dissolution of the fibrin clot. Plasmin is activated by tissue plasminogen activator (tPA) and urokinase plasminogen activation (uPA). SERPINs inhibit thrombin, plasmin and tPA. For example, SERPINE1 or plasminogen activator inhibitor-1 (PAI-1) inhibits tPA/uPA and results in hypofibrinolysis [Bernard I,et al. Viruses. 2021; 13(1):29.]. In addition, SERPING1 inhibits FXII, and thus down-regulation of SERPING1 lifts suppression of FXII of the intrinsic coagulation cascade [Garvin et al. eLife 2020;9:e59177]. Protein C, protein S and thrombomodulin degrade FVa and FVIIIa. [Ref. IPA, Coagulation System, version60467501, release date: 2020-11-19]

How it is measured or detected:
Coagulation and inflammatory parameters are measured in COVID-19 patients [Di Nisio et al. 2021]. Coagulation parameters include platelet count, prothrombin time, activated partial thromboplastin time, D-dimer, fibrinogen, antithrombin III [Di Nisio et al. 2021]. These parameters are measured in the blood.
In vitro systems
Whole human blood model for testing the activation of coagulation and complement system, as well as clot formation [Ekstrand-Hammarström, B. et al. Biomaterials 2015, 51, 58-68, Ekdahl, K.N., et al. Nanomedicine: Nanotechnology, Biology and Medicine 2018, 14, 735-744, Ekdahl, K.N., et al. Science and Technology of Advanced Materials, 20:1, 688-698,]

Taxonomic applicability:
The KE is applicable to broad species/life stage/sex.

References:
- Bernard I, Limonta D, Mahal LK, Hobman TC. Endothelium Infection and Dysregulation by SARS-CoV-2: Evidence and Caveats in COVID-19. Viruses. 2021; 13(1):29. DOI: https://doi.org/10.3390/v13010029
- Garvin et al. A mechanistic model and therapeutic interventions for COVID-19 involving a RAS-mediated bradykinin storm. eLife 2020;9:e59177. DOI: https://doi.org/10.7554/eLife.59177
- Di Nisio, Marcello et al. Interleukin-6 receptor blockade with subcutaneous tocilizumab improves coagulation activity in patients with COVID-19 European Journal of Internal Medicine, Volume 83, 34 - 38 DOI: https://doi.org/10.1016/j.ejim.2020.10.020
- Ekstrand-Hammarström, B.; Hong, J.; Davoodpour, P.; Sandholm, K.; Ekdahl, K.N.; Bucht, A., Nilsson, B. TiO2 nanoparticles tested in a novel screening whole human blood model of toxicity trigger adverse activation of the kallikrein system at low concentrations. Biomaterials 2015, 51, 58-68 DOI:https://doi.org/10.1016/j.biomaterials.2015.01.031
- Ekdahl, K.N.; Davoodpour, P.; Ekstrand-Hammarström, B.; Fromell, K.; Hamad, O.A.; Hong, J.; Bucht, A.; Mohlin, C.; Seisenbaeva, G.A.; Kessler, V.G., Nilsson, B. Contact (kallikrein/kinin) system activation in whole human blood induced by low concentrations of α-Fe2O3 nanoparticles. Nanomedicine: Nanotechnology, Biology and Medicine 2018, 14, 735-744 [DOI: https://doi.org/10.1016/j.nano.2017.12.008]
- Kristina N Ekdahl, Karin Fromell, Camilla Mohlin, Yuji Teramura & Bo Nilsson (2019) A human whole-blood model to study the activation of innate immunity system triggered by nanoparticles as a demonstrator for toxicity, Science and Technology of Advanced Materials, 20:1, 688-698, DOI: 10.1080/14686996.2019.1625721